# UvrBC excinuclease repair complex
Organism: Escherichia coli K-12
Complex Portal accession: CPX-2153
Also called: UvrBC nucleotide-excision repair complex; UvrB-UvrC complex; Uvr(A)BC endonuclease complex
Assembly: Heterodimer

The UvrBC excinuclease repair complex is part of the UvrABC repair system that catalyzes the recognition and processing of DNA lesions. It scans the DNA for abnormalities. Upon binding of the UvrAB complex (CPX-2151) to a putative damaged site, the DNA wraps around one of the uvrB subunits. uvrB probes one DNA strand for the presence of a lesion. If a lesion is found the uvrA subunits dissociate and the uvrB-DNA preincision complex (CPX-2152) is formed. This complex is subsequently bound by uvrC and one of the uvrB monomers is released. uvrC is a dual endonuclease making incisions on either side of the lesion. The first incision is damage-dependent and is made at the 4th or 5th phosphodiester bond 3' to the lesion by the N-terminal domain of uvrC, while the second, damage-independent incision is made at the 8th phosphodiester bond 5' to the lesion by another endonuclease domain located towards the C-terminus

Properties: The uvrC 3' endonuclease domain has been proposed to use a metal-ion-based mechanism to catalyze cleavage of the phosphodiester bond with a two-metal mechanism suggested for the 5' incision. The molecule has a DNA-binding domain comprising two helix-hairpin-helix motifs (that is located at the C-terminus and is required for binding to single-stranded DNA, the 5' incision and the additional damage-independent incision at the 15th bond 5' to the lesion. Whilst the majority of the complex appears to be heterodimeric with 1:1 subunit stoichiometry, there is evidence a 2xuvrB:uvrC complex may also exist.

Gene Ontology: nucleotide-excision repair (GO:0006289); excinuclease repair complex (GO:0009380); excinuclease ABC activity (GO:0009381); damaged DNA binding (GO:0003684)

Components:
uvrB (UvrABC system protein B, UniProt P0A8F8), 1 copy
uvrC (UvrABC system protein C, UniProt P0A8G0), 1 copy

Evidence: physical interaction evidence used in manual assertion (ECO:0000353); intact:EBI-15528691
References: PMID 10671556, PMID 33477956